Organism: Homo sapiens
Category: Metabolite Pathway / Drug Action

Description
Chlophedianol is an H1-antihistamine cough suppressant. H1-antihistamines interfere with the agonist action of histamine at the H1 receptor and are administered to attenuate inflammatory process in order to treat conditions such as allergic rhinitis, allergic conjunctivitis, and urticaria. H1-antihistamines act on H1 receptors in T-cells to inhibit the immune response, in blood vessels to constrict dilated blood vessels, and in smooth muscles of lungs and intestines to relax those muscles. H1-antihistamines interfere with the agonist action of histamine at the H1 receptor and are administered to attenuate inflammatory process in order to treat conditions such as allergic rhinitis, allergic conjunctivitis, and urticaria. H1-antihistamines act on H1 receptors in T-cells to inhibit the immune response, in blood vessels to constrict dilated blood vessels, and in smooth muscles of lungs and intestines to relax those muscles. Allergies causes blood vessel dilation which causes swelling (edema) and fluid leakage. Clofedanol also inhibits the H1 histamine receptor on bronchiole smooth muscle myocytes. This normally activates the Gq signalling cascade which activates phospholipase C which catalyzes the production of Inositol 1,4,5-trisphosphate (IP3) and Diacylglycerol (DAG). Because of the inhibition, IP3 doesn't activate the release of calcium from the sarcoplasmic reticulum, and DAG doesn't activate the release of calcium into the cytosol of the endothelial cell. This causes a low concentration of calcium in the cytosol, and it, therefore, cannot bind to calmodulin.Calcium bound calmodulin is required for the activation of myosin light chain kinase. This prevents the phosphorylation of myosin light chain 3, causing an accumulation of myosin light chain 3. This causes muscle relaxation, opening up the bronchioles in the lungs, making breathing easier.

Proteins
Protein kinase C alpha type (PRKCA, P17252); Myosin light chain kinase, smooth muscle (MYLK, Q15746); Histamine H1 receptor (HRH1, P35367); Voltage-dependent P/Q-type calcium channel subunit alpha-1A (CACNA1A, O00555); Voltage-dependent L-type calcium channel subunit beta-1 (CACNB1, Q02641); Voltage-dependent calcium channel subunit alpha-2/delta-2 (CACNA2D2, Q9NY47); Inositol 1,4,5-trisphosphate receptor type 1 (ITPR1, Q14643); Myosin light chain 3 (MYL3, P08590); Calmodulin-1 (CALM1, P0DP23); Phospholipase; Calmodulin; Kinase

Genes in the diagram
GNAQ, PLCB1, PPP1CB

Compounds and other labels in the diagram
Calcium; Chlophedianol; diacylglycerol; Histamine; Inhibition; Inositol 1,4,5-trisphosphate; Magnesium; Manganese; Phosphatidylinositol 4,5-bisphosphate; Protein

References
PMID 29126136, PMID 17139284, PMID 17016423, PMID 26499181, PMID 6387510, PMID 6385987, PMID 7925473, PMID 12508121, PMID 3417683, PMID 3357795, PMID 2789520, PMID 11118617, PMID 10760467, PMID 9628581, PMID 10198165

Pathway: Clofedanol H1 Antihistamine Smooth Muscle Relaxation Action Pathway (SMP0174961, PW176647)